MNXR103573: RE1918

Reaction: H(+) + (S)-salsolinol + H2O = dopamine + acetaldehyde
Mass and charge balanced.

The same reaction in each source database:
- BiGG RE1918C (RE1918): H2O H2O + (-)-Salsolinol = Acetaldehyde + Dopamine
- VMH RE1918C: Dopamine + Acetaldehyde => Water + (-)-Salsolinol
